MNXR154999: Production of 3-Hydroxyhexadecenoylcarnitine

Reaction: (R)-carnitine + 3-Hydroxyhexadecenoyl Coenzyme A = CoA + 3-Hydroxyhexadecenoylcarnitine
Mass and charge balanced.

The same reaction in each source database:
- BiGG C161OHc (Production of 3-Hydroxyhexadecenoylcarnitine): Coenzyme A + 3-Hydroxyhexadecenoylcarnitine = L-Carnitine + 3-Hydroxyhexadecenoyl Coenzyme A
